# α-dendrotoxin
Type: peptide

Targets:
Kv1.1 [Kcna1] (channel blocker, non-selective; pEC50 7.7-9.0; rat; PMID 7517498, 1921987)
Kv1.2 [Kcna2] (channel blocker, non-selective; pIC50 7.8-9.4; rat; PMID 7517498, 1921987)
Kv1.6 [KCNA6] (channel blocker, non-selective; pIC50 7.7; human; PMID 2347305)